Reaction: H2O + Ethyl pentanoate <-> Ethanol + Pentanoate (SABIO-RK)
MetaNetX Reaction: MNXR129819

Lactobacillus casei: carboxylesterase (EC 3.1.1.1), Q8KT44. Source: Intracellular esterase from Lactobacillus casei LILA: nucleotide sequencing, purification, and characterization (PMID 12741535).
  - H2O + Ethyl pentanoate => Ethanol + Pentanoate; recombinant; pH 5.5, 25 °C; Km(Ethyl pentanoate) 0.0066 M, concentration(unknown compound) 0.00017 to 0.0022 mg/ml, concentration(Ethyl pentanoate) 0.001 to 0.3 M, Vmax/Km(Ethyl pentanoate) 0.02167 l g^-1 s^-1, Vmax 0.000145 mol s^-1 g^-1
Lactococcus lactis subsp. cremoris: carboxylesterase (EC 3.1.1.1).
  - H2O + Ethyl pentanoate => Pentanoate + Ethanol; recombinant; pH 7.5, 30 °C; concentration(unknown compound) 0.00017 to 0.0022 mg/ml, concentration(Ethyl pentanoate) 0.001 to 0.3 M, Vmax 0.00035 mol s^-1 g^-1, Km(Ethyl pentanoate) 0.019 M, Vmax/Km(Ethyl pentanoate) 0.01833 l g^-1 s^-1
Pseudomonas fluorescens: arylesterase (EC 3.1.1.2), estF (P22862). Source: Molecular basis of perhydrolase activity in serine hydrolases (PMID 15803517).
  - Ethyl pentanoate + H2O => Ethanol + Pentanoate
  - Ethyl pentanoate + H2O => Pentanoate + Ethanol